superpathway of scopolin and esculin biosynthesis

17 reactions in ModelSEED biochemistry, ordered through shared intermediates.

1. L-phenylalanine ammonia-lyase (trans-cinnamate-forming) (rxn00495): L-Phenylalanine <=> NH3 + (E)-Cinnamate. EC 4.3.1.24, 4.3.1.25, 4.3.1.5; dG'0 -1.0 +/- 0.2 kcal/mol (openTECR)
2. trans-cinnamate,NADPH:oxygen oxidoreductase (4-hydroxylating) (rxn01611): NADPH + O2 + H+ + (E)-Cinnamate => H2O + NADP + 4-Coumarate. EC 1.14.13.11
3. RXN-1103.c (rxn21324): NADPH + O2 + H+ + 4-Coumarate => H2O + NADP + Caffeate
4. S-Adenosyl-L-methionine:3,4-dihydroxy-trans-cinnamate 3-O-methyltransferase (rxn02414): S-Adenosyl-L-methionine + Caffeate <=> S-Adenosyl-homocysteine + H+ + Ferulate. EC 2.1.1.68
5. unnamed reaction (rxn41605): O2 + 2-Oxoglutarate + Ferulate => CO2 + Succinate + (E)-6'-hydroxyferulate
6. unnamed reaction (rxn47605): (E)-6'-hydroxyferulate <=> (Z)-6'-hydroxyferulate. dG'0 0.0 +/- 0.0 kcal/mol (eQuilibrator)
7. RXN-9262.c (rxn28463): Umbelliferone => Esculetin
8. RXN-9263 (rxn32667): S-Adenosyl-L-methionine + Esculetin <=> S-Adenosyl-homocysteine + H+ + Scopoletin
9. UDPglucose:scopoletin O-beta-D-glucosyltransferase (rxn02568): UDP-glucose + Scopoletin => UDP + H+ + Scopolin. EC 2.4.1.128; dG'0 -18.4 +/- 0.5 kcal/mol (eQuilibrator)
10. unnamed reaction (rxn46275): Umbelliferone => (Z)-2,4-dihydroxycinnamate
11. unnamed reaction (rxn40558): 2',4'-Dihydroxycinnamic acid <=> (Z)-2,4-dihydroxycinnamate. EC 5.2.-.-; dG'0 -0.0 +/- 0.0 kcal/mol (eQuilibrator)
12. uridine diphosphoglucose-scopoletin glucosyltransferase (rxn27101): Scopoletin + UDP-GLUCOSE => UDP + H+ + Scopolin. EC 2.4.1.128; dG'0 -19.0 +/- 0.4 kcal/mol (eQuilibrator)
13. unnamed reaction (rxn42889): 4-Coumarate => 2',4'-Dihydroxycinnamic acid
14. unnamed reaction (rxn43159): O2 + 4-Coumarate + Reduced flavin <=> H2O + H+ + Caffeate + Flavin. EC 1.14.14.96
15. unnamed reaction (rxn47970): O2 + (E)-Cinnamate + Reduced flavin <=> H2O + H+ + 4-Coumarate + Flavin. EC 1.14.14.91
16. cichoriin transglucosylase (6-O-glucosyltransferase activity) (rxn48128): D-Glucose + Esculetin => H2O + Esculin. dG'0 -13.7 +/- 0.4 kcal/mol (eQuilibrator)
17. unnamed reaction (rxn48479): Scopoletin => (Z)-6'-hydroxyferulate

Classes: Coumarin Biosynthesis; Phenylpropanoid Derivative Biosynthesis; Secondary Metabolite Biosynthesis

Contains: phenylpropanoid biosynthesis, initial reactions